DLX1 (distal-less homeobox 1)
Homo sapiens, CollecTRI2

Regulator class: DNA-binding transcription factor
Content: signed links from curated resources and from text mining of abstracts (ExTRI2); counts in brackets are statements of an increase or a decrease

Activated targets (19):
- OPRM1 (opioid receptor mu 1): ExTRI2; PMID 29094432
- ARX (aristaless related homeobox): ExTRI2 (2 up, 0 down); PMID 15682394, 18923043
- GNRH1 (gonadotropin releasing hormone 1): ExTRI2, TFactS; PMID 15743757, 31252405
- GAD1 (glutamate decarboxylase 1): Pavlidis2021 (3 up, 0 down); PMID 28821666
- DLX5 (distal-less homeobox 5): ExTRI2, GEREDB (3 up, 1 down); PMID 14769946, 19620975, 14962748, 11782417, 31340933
- DLX6 (distal-less homeobox 6): ExTRI2, TFactS, GEREDB (2 up, 1 down); PMID 14769946, 19620975, 14962748, 27983964
- SNAI2 (snail family transcriptional repressor 2): ExTRI2; PMID 31298493
- ISL1 (ISL LIM homeobox 1): ExTRI2; PMID 27983964
- MIR184 (microRNA 184): ExTRI2; PMID 34504608
- STAR (steroidogenic acute regulatory protein): ExTRI2; PMID 18276760
- SERPINE1 (serpin family E member 1): ExTRI2; PMID 27593933
- GAD2 (glutamate decarboxylase 2): Pavlidis2021 (3 up, 0 down); PMID 28821666
- NTRK2 (neurotrophic receptor tyrosine kinase 2): ExTRI2; PMID 18086710
- EBF1 (EBF transcription factor 1): ExTRI2; PMID 27983964
- JUNB (JunB proto-oncogene, AP-1 transcription factor subunit): ExTRI2; PMID 27593933
- POU4F2 (POU class 4 homeobox 2): ExTRI2; PMID 28356311
- DLX2 (distal-less homeobox 2): ExTRI2; PMID 22699903, 31340933
- MEIS2 (Meis homeobox 2): ExTRI2; PMID 27983964
- WNT5A (Wnt family member 5A): ExTRI2; PMID 26685160

Repressed targets (10):
- PLP1 (proteolipid protein 1): ExTRI2; PMID 10260029
- GSX2 (GS homeobox 2): ExTRI2; PMID 23042297
- NRP2 (neuropilin 2): ExTRI2, TFactS, NTNU Curated (0 up, 8 down); PMID 17259176, 24236816, 22183394
- GSX1 (GS homeobox 1): ExTRI2; PMID 23042297
- MAPT (microtubule associated protein tau): ExTRI2; PMID 30050033
- LHX5 (LIM homeobox 5): ExTRI2; PMID 9022063
- NKX2-2 (NK2 homeobox 2): ExTRI2; PMID 10260029
- CDH1 (cadherin 1): ExTRI2; PMID 31298493
- OLIG2 (oligodendrocyte transcription factor 2): ExTRI2; PMID 10260029
- PAK3 (p21 (RAC1) activated kinase 3): ExTRI2 (0 up, 2 down); PMID 24236816, 17582322

Targets with no sign in the literature, given a positive sign by the database's default rules (18):
- GBX2 (gastrulation brain homeobox 2): ExTRI2; PMID 18697905, 31340933
- SIM2 (SIM bHLH transcription factor 2): ExTRI2; PMID 31340933
- PROK2 (prokineticin 2): GEREDB; PMID 17376983
- DLX3 (distal-less homeobox 3): ExTRI2; PMID 31340933
- WNT1 (Wnt family member 1): TFactS
- OPRD1 (opioid receptor delta 1): ExTRI2; PMID 25444168
- BARX1 (BARX homeobox 1): ExTRI2; PMID 31340933
- DLX4 (distal-less homeobox 4): ExTRI2; PMID 7964557
- BGLAP (bone gamma-carboxyglutamate protein): ExTRI2; PMID 18366088
- NKX3-2 (NK3 homeobox 2): ExTRI2; PMID 20171204
- ZEB2 (zinc finger E-box binding homeobox 2): ExTRI2; PMID 30590588
- ERBB4 (erb-b2 receptor tyrosine kinase 4): GEREDB; PMID 17376983
- SLIT1 (slit guidance ligand 1): GEREDB; PMID 17376983
- TH (tyrosine hydroxylase): ExTRI2; PMID 12722102
- MSX1 (msh homeobox 1): ExTRI2; PMID 11390985
- AHR (aryl hydrocarbon receptor): ExTRI2; PMID 27777986
- ROBO2 (roundabout guidance receptor 2): GEREDB; PMID 17376983
- OSR2 (odd-skipped related transciption factor 2): ExTRI2; PMID 31340933
